Pathway figure: Role and mechanisms of action of PGRN (Progranulin) and its derivative Atsttrin in disease pathogenesis
Paper: Molecular mechanisms and targeted therapy of progranulin in metabolic diseases. Xiaxia Wang, et al. Front Endocrinol (Lausanne). 2025;16(NA). PMC12021630, F11
Automatic matches of the figure's words to Homo sapiens gene names (unchecked): GRN, PIK3CA, PIK3CB, PIK3CD, PIK3CG, PIK3R3, PIK3R4, PIK3R5, PIK3R6, PIK3R1, PIK3R2, AKT1, AKT2, AKT3, MAPK3, MAPK1, PRRT2, PRKCA, PRKCB, PRKCD, PRKCE, PRKCG, PRKCH, PRKCI, PRKCQ, PRKCZ, PRKD3, TCHH, NELFCD, MYC, MAPK11, MAPK12, MAPK13, MAPK14, MAPK8, MAPK9, MAPK10, MTOR, AKT1S1, PDCD1, RPL17, CD274, SOAT1, STAT1, STAT2, STAT3, STAT4, STAT6, STAT5A, STAT5B, JAK1, JAK2, JAK3, TYK2, COL9A3, DGCR2, OPRD1

Caption: The role and mechanisms of action of PGRN (Progranulin) and its derivative Atsttrin in disease pathogenesis. (A) KO-PGRN not only directly contributes to neurodegenerative disorders such as frontotemporal lobar degeneration, neuronal ceroid lipofuscinosis, and Alzheimer’s disease, but also induces neuroinflammation, cellular apoptosis, axonal damage, astroglial hyperplasia, and neuronal death through inflammatory responses. This cascade mechanism predisposes individuals to cerebral ischaemia/reperfusion injury, subarachnoid haemorrhage, and acute ischaemic stroke. Furthermore, PGRN plays a significant role in immune-inflammatory pathologies including rheumatoid arthritis, inflammatory bowel disease, psoriasis, and systemic lupus erythematosus by modulating the differentiation of CD4+ T cells into Th1, Th2, Th17, and Treg subsets. Additionally, PGRN mediates multiple signalling pathways - including PI3K/AKT, ERK1/2, PKC, C-myc, MAPK, AKT/mTOR, and PGRN/JAK/STAT/PD-1/PD-L1 - thereby influencing the progression of various malignancies such as colorectal carcinoma, osteosarcoma, ovarian cancer, cholangiocarcinoma, and breast cancer. (B) Furthermore, PGRN exerts protective effects against OA by suppressing cartilage degradation through endoplasmic reticulum stress, epigenetic regulation, and autophagy. PGRN also maintains mitochondrial homeostasis and inhibits cellular apoptosis via autophagy, thereby demonstrating protective functions in DN. Through inflammatory responses, PGRN exhibits dual regulatory roles: while directly promoting DN progression and suppressing IDD and DOP, it concurrently protects against OA and CP by inhibiting cartilage degradation and enhancing bone formation. Additionally, PGRN modulates the inflammation-bone coupling axis to suppress inflammatory reactions and promote osteogenesis, consequently inhibiting the development of RA, DOP, OP, and IDD. By regulating OB-OC equilibrium, PGRN inhibits bone resorption while stimulating bone formation, thereby conferring protection against CP and OP. (C) Finally, the PGRN derivative Atsttrin demonstrates therapeutic potential through dual mechanisms: it promotes anabolic processes and cartilage repair in OA, RA, and IDD by activating the TNFR2-Akt-ERK1/2 pathway while suppressing inflammatory responses and catabolic activity. Concurrently, Atsttrin enhances bone formation, inhibits OC differentiation, and modulates OB-OC balance, offering protective effects against bone destructive disorders and pathologies involving bone homeostasis dysregulation
